Target: mGlu5 receptor
Class: G protein-coupled receptor
Family: Metabotropic glutamate receptors
Genes: human GRM5; mouse Grm5; rat Grm5

Ligands:
- Endogenous: L-glutamic acid (agonist; pEC50 5.0-5.5; human; PMID 10443583)
- Endogenous: L-glutamic acid (agonist, full agonist; pIC50 6.1; rat; PMID 11080213)
- Approved drug: cinacalcet (allosteric modulator, positive; pKi 4.3; rat; PMID 29514854)
- (1S,3R)-ACPD (agonist, full agonist; pIC50 5.7; rat; PMID 11080213)
- (S)-3HPG (agonist, partial agonist; pIC50 5.0; rat; PMID 11080213)
- (S)-(+)-CBPG (agonist, partial agonist, selective; pEC50 4.3; rat; PMID 10428410)
- 3,5-DHPG (agonist, partial agonist; pIC50 5.4; rat; PMID 11080213, 8035201)
- CHPG (agonist, full agonist, selective; pIC50 3.4; human; PMID 11080213)
- L-CCG-I (agonist, full agonist; pIC50 5.8; rat; PMID 11080213)
- VU0092273 (agonist; pEC50 5.9; rat; PMID 22021324)
- VU0424465 (agonist; pEC50 6.8; rat; PMID 23140665)
- ibotenic acid (agonist, full agonist; pIC50 5.7; rat; PMID 11080213)
- quisqualate (agonist, full agonist; pIC50 7.5; rat; PMID 11080213)
- 3,3'-difluorobenzaldazine (allosteric modulator, positive; pIC50 5.6-8.5; human; PMID 14747613, 12920211)
- 5-MPEP (allosteric modulator, neutral; pKi 6.4; rat; PMID 16155210)
- 5PAM523 (allosteric modulator, positive; pEC50 6.5; rat; PMID 23291536)
- 5PAM523 (allosteric modulator, positive; pKi 5.7; rat; PMID 23291536)
- 5PAM523 (allosteric modulator, positive; pEC50 6.7; human; PMID 23291536)
- ADX-47273 (allosteric modulator, positive; pEC50 6.8; human; PMID 22884720)
- ADX-47273 (allosteric modulator, positive; pIC50 6.5; rat)
- ADX-47273 (allosteric modulator, positive; pEC50 7.3; rat; PMID 22884720)
- ADX-47273 (allosteric modulator, positive; pKi 5.4; rat; PMID 22884720)
- AZ12216052 (allosteric modulator, positive; pKB 5.4; rat; PMID 29514854)
- AZD6538 (allosteric modulator, negative; pIC50 7.9; human; PMID 23046966)
- AZD6538 (allosteric modulator, negative; pKi 7.5; human; PMID 23046966)
- AZD9272 (allosteric modulator, negative; pIC50 8.1; human; PMID 23046966)
- AZD9272 (allosteric modulator, negative; pKi 8.4; human; PMID 23046966)
- BOMA (allosteric modulator, negative; pKi 8.5; human; PMID 14697765)
- Br-5MPEPy (allosteric modulator, negative; pKi 6.5; rat; PMID 16155210)
- CDPPB (allosteric modulator, positive; pEC50 7.6-8.0; human; PMID 15608073, 15537338)
- CDPPB (allosteric modulator, positive; pEC50 7.7; rat; PMID 15537338)
- CGP7930 (allosteric modulator, positive; pKB 4.8; rat; PMID 29514854)
- CPCCOEt (allosteric modulator, neutral; pKB 4.9; rat; PMID 29514854)
- CPPHA (allosteric modulator, positive; pIC50 6.3; human; PMID 14747613)
- CPPZ (allosteric modulator, positive; pEC50 6.3; human; PMID 21335002)
- CPPZ (allosteric modulator, positive; pKi 5.5; rat; PMID 21335002)
- CTEP (allosteric modulator, negative; pIC50 7.9-8.2; human; PMID 21849627)
- CTEP (allosteric modulator, negative; pKi 8.0; mouse; PMID 21849627)
- CTEP (allosteric modulator, negative; pKi 7.9; rat; PMID 21849627)
- CTEP (allosteric modulator, negative; pKi 7.7-7.8; human; PMID 21849627, 25565255)
- GRN-529 (allosteric modulator, negative; pKi 8.3; rat; PMID 22551786)
- GRN-529 (allosteric modulator, negative; pIC50 8.6; human; PMID 22551786)
- GS39783 (allosteric modulator, neutral; pKB 6.3; rat; PMID 29514854)
- GSK2210875 (allosteric modulator, negative; pIC50 7.4; human; PMID 21051228)
- LSN2463359 (allosteric modulator, positive; pEC50 7.5; human; PMID 22884720)
- LSN2463359 (allosteric modulator, positive; pEC50 7.6; rat; PMID 22884720)
- LSN2463359 (allosteric modulator, positive; pKi 6.4; rat; PMID 22884720)
- LSN2814617 (allosteric modulator, positive; pEC50 7.0; rat; PMID 22884720)
- LSN2814617 (allosteric modulator, positive; pKi 5.9; rat; PMID 22884720)
- LSN2814617 (allosteric modulator, positive; pEC50 7.3; human; PMID 22884720)
- M-5MPEP (allosteric modulator, negative; pKi 6.5; rat; PMID 16155210)
- MPEP (allosteric modulator, negative; pIC50 7.4-7.7; human; PMID 11814808, 10530811)
- MTEB (allosteric modulator, negative; pIC50 8.7; human; PMID 14697765)
- MTEP (allosteric modulator, negative; pKi 7.8; human; PMID 12473093)
- NCFP (allosteric modulator, positive; pEC50 6.4; rat; EC50 with low mGlu5 expression; PMID 23348500)
- NCFP (allosteric modulator, positive; pEC50 6.7; rat; EC50 with high mGlu5 expression; PMID 23348500)
- NCFP (allosteric modulator, positive; pEC50 6.0; rat; EC50  from assay using rat astrocytes; PMID 23348500)
- NPS 2143 (allosteric modulator, positive; pKB 5.1; rat; PMID 29514854)
- PHCCC (allosteric modulator, neutral; pKB 5.6; rat; PMID 29514854)
- PTeB (allosteric modulator, negative; pIC50 7.2; human; PMID 15341479)
- SIB-1757 (allosteric modulator, negative; pIC50 6.0-6.4; human; PMID 11814808, 10381773)
- SIB-1893 (allosteric modulator, negative; pIC50 5.9-6.5; human; PMID 11814808, 10381773)
- SP203 (allosteric modulator, negative; pIC50 10.4; rat; PMID 17571866)
- VU-1545 (allosteric modulator, positive; pKi 6.8; rat; PMID 16722652)
- VU-1545 (allosteric modulator, positive, selective; pEC50 8.0; human; PMID 16722652)
- VU-29 (allosteric modulator, positive; pEC50 8.1; rat; PMID 17303702)
- VU-29 (allosteric modulator, positive; pKi 6.6; rat; PMID 17303702)
- VU0092273 (allosteric modulator, positive; pEC50 7.5; rat; PMID 22021324)
- VU0240382 (allosteric modulator, positive; pEC50 7.4; rat; PMID 22021324)
- VU0285683 (allosteric modulator, negative; pKi 7.8; rat; PMID 20923853)
- VU0285683 (allosteric modulator, negative; pIC50 7.6; rat; PMID 20923853)
- VU0357121 (allosteric modulator, positive; pEC50 7.5; rat; PMID 20981342)
- VU0360172 (allosteric modulator, positive; pKi 6.7; rat; PMID 20923853)
- VU0360172 (allosteric modulator, positive; pEC50 7.8; rat; PMID 20923853)
- VU0360172 (allosteric modulator, positive, selective; pKB 6.6-7.0; human; PMID 20923853, 22863693)
- VU0361747 (allosteric modulator, positive; pEC50 6.9; rat; PMID 22021324)
- VU0364289 (allosteric modulator, positive; pEC50 5.8; rat; PMID 23308336)
- VU0366058 (allosteric modulator, negative; pKi 7.1; rat; PMID 22267125)
- VU0366058 (allosteric modulator, negative; pIC50 7.0; rat; PMID 22267125)
- VU0404251 (allosteric modulator, positive; pEC50 7.2; human; PMID 22981332)
- VU0404251 (allosteric modulator, positive; pEC50 8.1; rat; PMID 22981332)
- VU0409551 (allosteric modulator, positive, selective; pKB 7.1; human; PMID 25937172)
- VU0424465 (allosteric modulator, positive; pEC50 8.8; rat; PMID 23140665)
- VU0463841 (allosteric modulator, negative; pIC50 7.9; rat; PMID 23682684)
- VU0463841 (allosteric modulator, negative; pEC50 7.9; rat; PMID 23682684)
- VU0483605 (allosteric modulator, positive; pKB 6.5; rat; PMID 29514854)
- [14C]MTEP (allosteric modulator, negative; pIC50 7.7; rat; PMID 12438526)
- [3H]CTEP (allosteric modulator, negative; pKd 8.7; mouse; PMID 21849627)
- [3H]CTEP (allosteric modulator, negative; pKd 8.8; human; PMID 21849627)
- [3H]CTEP (allosteric modulator, negative; pKd 8.8; rat; PMID 21849627)
- [3H]M-MPEP (allosteric modulator, negative; pIC50 8.3; human; PMID 12920211)
- [3H]M-MPEP (allosteric modulator, negative; pIC50 8.4; human; PMID 11814808)
- [3H]fenobam (allosteric modulator, negative; pKd 7.3; rat; PMID 16040814)
- [3H]fenobam (allosteric modulator, negative; pKd 7.5; human; PMID 16040814)
- [3H]methoxy-PEPy (allosteric modulator, negative; pKd 8.5; rat; PMID 12565928)
- [3H]methoxymethyl-MTEP (allosteric modulator, negative; pKd 7.7; rat; PMID 12565928)
- alloswitch-1 (allosteric modulator, negative; pIC50 8.1; rat; PMID 25173999)
- basimglurant (allosteric modulator, negative; pKi 7.4; human; PMID 25565255)
- compound 10 [PMID: 15482906] (allosteric modulator, negative; pKi 7.9; human; PMID 15482906)
- compound 10 [PMID: 15482906] (allosteric modulator, negative; pIC50 8.2; human; PMID 15482906)
- compound 10 [PMID: 15482908] (allosteric modulator, negative; pKi 7.7; rat; PMID 15482908)
- compound 10 [PMID: 15482908] (allosteric modulator, negative; pIC50 7.1; human; PMID 15482908)
- compound 11a [PMID: 14697765] (allosteric modulator, negative; pKi 6.8; rat; PMID 14697765)
- compound 11a [PMID: 14697765] (allosteric modulator, negative; pIC50 7.4; human; PMID 14697765)
- compound 13 [PMID: 15686941] (allosteric modulator, negative; pIC50 7.5; human; PMID 15686941)
- compound 16a [PMID: 14697765] (allosteric modulator, negative; pKi 7.0; rat; PMID 14697765)
- compound 16a [PMID: 14697765] (allosteric modulator, negative; pIC50 7.7; human; PMID 14697765)
- compound 16m [PMID: 19931453] (allosteric modulator, negative; pKi 7.4; human; PMID 19931453)
- compound 16m [PMID: 19931453] (allosteric modulator, negative; pIC50 7.5; human; PMID 19931453)
- compound 18 [PMID: 17723296] (allosteric modulator, negative; pIC50 9.1; rat; PMID 17723296)
- compound 18 [PMID: 21927650] (allosteric modulator, negative; pKi 6.3; rat; PMID 21927650)
- compound 18 [PMID: 21927650] (allosteric modulator, negative; pIC50 7.2; human; PMID 21927650)
- compound 20 [PMID: 16439120] (allosteric modulator, negative; pKi 9.0; rat; PMID 16439120)
- compound 23 [PMID: 17590335] (allosteric modulator, negative; pKi 7.7; rat; PMID 17590335)
- compound 23 [PMID: 17590335] (allosteric modulator, negative; pIC50 9.1; rat; PMID 17590335)
- compound 24 [PMID: 23374867] (allosteric modulator, negative; pIC50 7.7; human; PMID 23374867)
- compound 24d [PMID: 23357634] (allosteric modulator, negative; pKi 7.5; rat; PMID 23357634)
- compound 24d [PMID: 23357634] (allosteric modulator, negative; pIC50 7.6; human; PMID 23357634)
- compound 26 [PMID: 16439120] (allosteric modulator, negative; pKi 8.0; rat; PMID 16439120)
- compound 27 [PMID: 20598884] (allosteric modulator, negative; pIC50 7.3; rat; PMID 20598884)
- compound 27 [PMID: 20598884] (allosteric modulator, negative; pKi 6.7; rat; PMID 20598884)
- compound 29b [PMID: 20809633] (allosteric modulator, negative; pKi 7.8; rat; PMID 20809633)
- compound 29b [PMID: 20809633] (allosteric modulator, negative; pIC50 7.8; human; PMID 20809633)
- compound 30 [PMID: 21757343] (allosteric modulator, negative; pIC50 7.8; human; PMID 21757343)
- compound 30 [PMID: 21757343] (allosteric modulator, negative; pKi 7.9; human; PMID 21757343)
- compound 30 [PMID: 21757343] (allosteric modulator, negative; pIC50 7.9; rat; PMID 21757343)
- compound 36 [PMID: 17936624] (allosteric modulator, negative; pIC50 7.3; rat; PMID 17936624)
- compound 41 [PMID: 23434029] (allosteric modulator, negative; pEC50 7.9; human; PMID 23434029)
- compound 42 [PMID: 17189691] (allosteric modulator, negative; pKi 7.0; rat; PMID 17189691)
- compound 42 [PMID: 17189691] (allosteric modulator, negative; pIC50 7.2; rat; PMID 17189691)
- compound 47 [PMID: 21295468] (allosteric modulator, positive; pEC50 7.3; human; PMID 21295468)
- compound 53 [PMID: 23434029] (allosteric modulator, negative; pIC50 7.4; human; PMID 23434029)
- compound 8 [PMID: 15482908] (allosteric modulator, negative; pKi 7.8; rat; PMID 15482908)
- compound 8 [PMID: 15482908] (allosteric modulator, negative; pIC50 8.4; human; PMID 15482908)
- compound 8 [PMID: 20598884] (allosteric modulator, negative; pKi 7.0; rat; PMID 20598884)
- compound 8 [PMID: 20598884] (allosteric modulator, negative; pIC50 7.2; rat; PMID 20598884)
- dipraglurant (allosteric modulator, negative; pIC50 7.7; human; PMID 23434029)
- fenobam (allosteric modulator, negative; pIC50 7.2; human; PMID 16040814)
- methoxymethyl-MTEP (allosteric modulator, negative; pIC50 7.5; rat; PMID 12438526)
- zabaglurant (allosteric modulator, negative; pKi 9.3; human)
- (+)-MCPG (antagonist; pIC50 3.7; rat; PMID 11080213)
- (S)-4C3HPG (antagonist; pIC50 5.6; rat; PMID 11080213)
- (S)-4CPG (antagonist; pIC50 4.6; rat; PMID 11080213)
- ACDPP (antagonist, selective; pIC50 6.9; human; PMID 15686941)
- DCG-IV (antagonist; pIC50 4.7; rat; PMID 11080213)
- LY341495 (antagonist; pIC50 5.1; human; PMID 9680254)
- [11C]JNJ-16567083 (antagonist; pKi 5.6; rat; PMID 16078827)
- methoxy-MPEP (antagonist, selective; pIC50 8.4; human; PMID 11814808)